MNXR188663: Phenylacetyl-CoA thioesterase

Reaction: phenylacetyl-CoA + H2O = H(+) + CoA + 2-phenylacetate
Mass and charge balanced.
EC numbers: 3.1.2; 3.1.2.-; 3.1.2.20 (acyl-CoA hydrolase); 3.1.2.23 (4-hydroxybenzoyl-CoA thioesterase)

The same reaction in each source database:
- BiGG PACOAT (Phenylacetyl-CoA thioesterase): Coenzyme A + H+ + Phenylacetic acid = H2O H2O + Phenylacetyl-CoA
- BiGG PHACTE (Phenylacetyl CoA thioesterase): Coenzyme A + Phenylacetic acid = H2O H2O + Phenylacetyl-CoA
- KEGG R09840: Phenylacetyl-CoA + H2O <=> Phenylacetic acid + CoA
- MetaCyc RXN0-7104: phenylacetyl-CoA + H2O => phenylacetate + coenzyme A + H+
- Rhea 70427: phenylacetyl-CoA + H2O = 2-phenylacetate + CoA + H(+)
- SABIO-RK 12738: H2O + Phenylacetyl-CoA = Coenzyme A + Phenylacetic acid
- ModelSEED rxn16681 (R09840): H2O + Phenylacetyl-CoA = CoA + H+ + Phenylacetic acid
